Ncf1, neutrophil cytosolic factor 1 (Rattus norvegicus)
=======================================================

Lipid-related gene in the LIPID MAPS Proteome Database (LMP012862). Gene ID 114553. UniProt Q811Y3.

Synonyms: Ncf-1; p47phox;
Map Location: 12q12
Summary: involved in the regulation of arthritis severity in rats [RGD, Feb 2006]
Similarity: Contains 2 SH3 domains
KEGG pathways: Chemokine signaling pathway; Fc gamma R-mediated phagocytosis; Leishmaniasis; Leukocyte transendothelial migration; Osteoclast differentiation; Phagosome
GO function: phosphatidylinositol binding (IEA); superoxide-generating NADPH oxidase activity (IEA)
GO process: apoptotic process (IMP); oxidation-reduction process (IDA); respiratory burst (IMP)
GO component: cytosol (IDA); dendrite (IDA); Golgi apparatus (IDA); membrane (IDA); NADPH oxidase complex (IDA); neuronal cell body (IDA); plasma membrane (IDA); rough endoplasmic reticulum (IDA)
Domains: NADPH oxidase subunit p47Phox, C-terminal; Neutrophil cytosol factor 1; Phox homologous domain; SH3_domain